LIN28A (lin-28 homolog A (C. elegans))
Signalling relations curated in SPIKE. Organism: Homo sapiens.

Upstream: NFkB activates (+) LIN28A by transcription regulation [Iliopoulos 2009, PMID 19878981]
Upstream: mir-9 inhibits (-) LIN28A by mrna stability [Zhong 2010, PMID 20947512]
Upstream: MIR1255A inhibits (-) LIN28A by mrna stability [Zhong 2010, PMID 20947512]
Upstream: let-7 inhibits (-) LIN28A by mrna stability [Dragoo 2010, PMID 20942512]